Reaction: ADP (MNXM40333) + [L-Glutamate:ammonia ligase (ADP-forming)] (MNXM96102) = L-tyrosine-O-adenyl residue (MNXM728692) + phosphate (MNXM9)
Not balanced or not checked.
Compounds:
- ADP (MNXM40333; chebi:456216), C10H12N5O10P2, charge -3, SMILES NC1=NC=NC2=C1N=CN2[C@@H]1O[C@H](COP(=O)([O-])OP(=O)([O-])[O-])[C@@H](O)[C@H]1O
- [L-Glutamate:ammonia ligase (ADP-forming)] (MNXM96102; keggC:C01281), C10H10N2O3*2, charge 0, SMILES [*]NC(=O)[C@H](CC1=CC=C(O)C=C1)NC([*])=O
- L-tyrosine-O-adenyl residue (MNXM728692; chebi:83624), C19H20N6O8P*2, charge -1, SMILES [*]N[C@@H](CC1=CC=C(OP(=O)([O-])OC[C@H]2O[C@@H](N3C=NC4=C(N)N=CN=C43)[C@H](O)[C@@H]2O)C=C1)C([*])=O
- phosphate (MNXM9; chebi:43474), HO4P, charge -2, SMILES [H]OP(=O)([O-])[O-]

The same reaction in each source database:
- MetaCyc: a [glutamine synthetase]-O4-(5'-adenylyl)-L-tyrosine + phosphate => a [glutamine-synthetase]-L-tyrosine + ADP

Names: [glutamine synthetase]-adenylyl-L-tyrosine phosphorylase
EC numbers: 2.7.7.89 ([glutamine synthetase]-adenylyl-L-tyrosine phosphorylase)
Source identifiers: MetaCyc GSDEADENYLATION-RXN
MetaNetX MNXR148182
